Cannabidiol Downregulates Myocardial de Novo Ceramide Synthesis Pathway in a Rat Model of High-Fat Diet-Induced Obesity
Cannabidiol Downregulates Myocardial de Novo Ceramide Synthesis Pathway in a Rat Model of High-Fat Diet-Induced Obesity. Tomasz Charytoniuk, et al. Int J Mol Sci. 2022 Feb;23(4):2232. PMC8880314, SF1

Impact of high-fat diet (HFD) and 2-week cannabidiol (CBD) administration on the sphingolipid metabolic pathway in rat’s cardiomyocytes. ↑, an increase; ↓, a decrease; red arrows represent high-fat feeding for 7 weeks; green arrows represent the effects of 2-week CBD treatment (the last two weeks of high-fat diet regime); long chain fatty acid (LCFA), cluster of differentiation/a scavenger receptor class B protein (SR-B2) (CD36), plasma membrane fatty acid binding protein (FABPpm), fatty acid transport protein 1 (FATP1), fatty acid transport protein 4 (FATP4), fatty acid transport protein 6 (FATP6), serine palmitoyltransferase, long chain base subunit 1 (SPTLC1), serine palmitoyltransferase, long chain base subunit 2 (SPTLC2), ceramide synthase 4 (LASS4), ceramide synthase 5 (LASS5), ceramide synthase 6 (LASS6), dihydroceramide desaturase (DES), acid ceramidase (ASAH1), neutral ceramidase (ASAH2), alkaline ceramidase (ASAH3), sphingosine kinase 1 (SPHK1), sphingosine kinase 2 (SPHK2), sphingomyelin synthase (SGMS), alkaline sphingomyelinase (Alk-SMase), neutral sphingomyelinase (N-SMase), and UDP-glucose ceramide glucosyltransferase (UGCG).

Possible Homo sapiens genes, matched automatically to the figure's text: SPTLC1, KDSR, DES, ACY1, ASAH1, ASAH2, UGCG, SPHK1, SPHK2
